Organism: Rhizobiales
Source: RegPrecise 3
Regulator type: Transcription factor
Regulation mode: activator (repressor)
Genomes: Mesorhizobium loti MAFF303099 (1 genes); Rhizobium sp. NGR234 (14 genes); Brucella melitensis 16M (2 genes); Agrobacterium tumefaciens str. C58 (Cereon) (5 genes); Rhizobium leguminosarum bv. viciae 3841 (4 genes); Mesorhizobium sp. BNC1 (5 genes); Sinorhizobium meliloti 1021 (12 genes); Rhizobium etli CFN 42 (2 genes)
Most common sites: ACCTTACCATTGTTGGAAGGA, ACCTTCCAGTTACTGGAAGCA, ACCTTCCGACCGTTGTAAGCC, ACCTTCCCACCGTTGGAAGCC, ACCTTACCATCGTTGGAAACA, ACCCTGCCATCGTTGGAAGCC

Regulated gene orthologs, most conserved first:
- copA (Copper-translocating P-type ATPase (EC 3.6.3.4)): 8 of 8 genomes (mlr5325, NGR_b08430, BMEI1730, Atu1195, pRL110331, Meso_2667, SMb21578, RHE_PE00007)
- cueR (Copper-responsive transcriptional regulator, MerR family): 6 of 8 genomes (NGR_b07380, Atu1197, pRL110330, Meso_3892, SMb21579, RHE_PE00006)
- copZ (Copper chaperone): 4 of 8 genomes (NGR_b08480, BMEI1032, Meso_3894, SMa1009)
- COG2871 (Putative oxidoreductase): 2 of 8 genomes (NGR_b07390, Atu1196)
- cueO (Multicopper oxidase): 2 of 8 genomes (NGR_b07370, SMc02282)
- PF11162 (Hypothetical protein): 2 of 8 genomes (NGR_b08300, SMc02279)
- copB (Copper tolerance outer membrane protein): 2 of 8 genomes (NGR_b08280, SMc02281)
- copC (Cupredoxin): 2 of 8 genomes (NGR_b08260, SMc02283)
- cusF (Heavy metal efflux RND periplasmic protein): 2 of 8 genomes (NGR_b08250, SMc02284)
- copG (Predicted metal binding protein): 1 of 8 genomes (Meso_3891)

Regulog: CueR - Rhizobiales
Biological process: Copper resistance
Effector: Copper ion, (Cu+)
Regulator family: MerR
